Choline (part 1 of 2)
Rattus norvegicus, Comparative Toxicogenomics Database, MeSH D002794

Choline results in increased expression of mRNA:
- Camk1, Egr1, Igf2 (PMID 17264169)
- Ccnd2, Ccne1, E2f1 (PMID 16014740)

Choline results in increased expression of protein:
- Camk1, Egr1, Igf2 (PMID 17264169)

Choline affects the expression of mRNA:
- Camk2b, Prkcb (PMID 17264169)

Choline affects the expression of protein:
- Camk2b, Prkcb (PMID 17264169)

Choline deficiency results in decreased expression of protein:
- Cyp1a1 (PMID 18798224)
- Insr (PMID 3554467)

Choline affects the activity of protein:
- Chrna4 (PMID 19047205)

Choline results in increased activity of protein:
- Chrna7 (PMID 11600638)

Choline affects the expression of mRNA alternative form:
- Gabbr1 (PMID 17264169)

Choline affects the expression of protein alternative form:
- Gabbr1 (PMID 17264169)

Choline deficiency results in increased activity of protein:
- Insr (PMID 3554467)

Choline results in decreased expression of mRNA:
- Tp53 (PMID 16014740)

Interactions in context:
- [Methionine deficiency co-treated with Choline deficiency] results in increased expression of ABCB1 mRNA (PMID 24384915)
- [Methionine deficiency co-treated with Choline deficiency] results in increased expression of ABCB1 protein (PMID 24384915)
- [Methionine deficiency co-treated with Choline deficiency] results in increased expression of ABCB1B mRNA (PMID 24384915)
- [Methionine deficiency co-treated with Choline deficiency] results in increased expression of ABCC1 mRNA (PMID 24384915)
- [Choline deficiency co-treated with Methionine deficiency] results in decreased expression of ABCC11 mRNA (PMID 38663832)
- [Choline deficiency co-treated with Methionine deficiency] results in decreased expression of ABCC2 mRNA (PMID 38663832)
- [Methionine deficiency co-treated with Choline deficiency] results in increased expression of ABCC2 mRNA (PMID 24384915)
- [Methionine deficiency co-treated with Choline deficiency] results in increased expression of ABCC2 protein (PMID 17640958, 24384915)
- [Choline deficiency co-treated with Methionine deficiency] results in decreased expression of ABCC3 mRNA (PMID 38663832)
- [Methionine deficiency co-treated with Choline deficiency] results in increased expression of ABCC3 mRNA (PMID 17640958, 24384915)
- [Methionine deficiency co-treated with Choline deficiency] results in increased expression of ABCC3 protein (PMID 17640958, 24384915)
- [[Methionine deficiency co-treated with Choline deficiency] results in increased expression of ABCC3 protein] which results in increased export of Acetaminophen metabolite (PMID 17640958)
- [Methionine deficiency co-treated with Choline deficiency] results in increased expression of ABCC4 mRNA (PMID 17640958, 24384915)
- [Methionine deficiency co-treated with Choline deficiency] results in increased expression of ABCC4 protein (PMID 17640958, 24384915)
- [Methionine deficiency co-treated with Choline deficiency] results in increased expression of ABCG2 mRNA (PMID 17640958, 24384915)
- [Methionine deficiency co-treated with Choline deficiency] results in increased expression of ABCG2 protein (PMID 17640958)
- [Choline co-treated with Betaine co-treated with Vitamin B 12 co-treated with Folic Acid co-treated with Dietary Fats co-treated with Dietary Sucrose] results in increased expression of ACACA mRNA (PMID 22648174)
- [Folic Acid deficiency co-treated with Methionine deficiency co-treated with Choline deficiency] results in decreased expression of ACACA mRNA (PMID 19566968)
- geraniol inhibits the reaction [[Methionine deficiency co-treated with Choline deficiency] results in increased expression of ACTA2 mRNA] (PMID 26695085)
- [Methionine co-treated with Betaine co-treated with Choline co-treated with Folic Acid] inhibits the reaction [Carbon Tetrachloride results in increased expression of ACTA2 mRNA] (PMID 39736447)
- [Methionine deficiency co-treated with Choline deficiency] results in increased expression of ACTA2 protein (PMID 26695085)
- [2-Acetylaminofluorene co-treated with Choline deficiency] results in increased expression of AFP protein (PMID 6187438)
- [Folic Acid deficiency co-treated with Methionine deficiency co-treated with Choline deficiency] results in increased expression of AFP protein (PMID 19566968)
- [Folic Acid deficiency co-treated with Methionine deficiency co-treated with Choline deficiency] results in increased expression of AHCY protein (PMID 19566968)
- [2-Acetylaminofluorene co-treated with Choline deficiency] results in increased expression of ALB protein (PMID 6187438)
- [Folic Acid deficiency co-treated with Methionine deficiency co-treated with Choline deficiency] results in increased expression of ALDH1B1 protein (PMID 19566968)
- [Methionine deficiency co-treated with Choline deficiency] inhibits the reaction [Folic Acid deficiency results in increased expression of ALDH1B1 protein] (PMID 19566968)
- [Folic Acid deficiency co-treated with Methionine deficiency co-treated with Choline deficiency] results in increased expression of ALDH2 protein (PMID 19566968)
- [Methionine deficiency co-treated with Choline deficiency] inhibits the reaction [Folic Acid deficiency results in increased expression of ALDH9A1 protein] (PMID 19566968)
- [Folic Acid deficiency co-treated with Methionine deficiency co-treated with Choline deficiency] results in increased expression of ANXA4 protein (PMID 19566968)
- [Folic Acid deficiency co-treated with Methionine deficiency co-treated with Choline deficiency] results in increased expression of APOA1 protein (PMID 19566968)
- [Folic Acid deficiency co-treated with Methionine deficiency co-treated with Choline deficiency] results in increased expression of ARHGDIA protein (PMID 19566968)
- [Methionine co-treated with Betaine co-treated with Choline co-treated with Folic Acid] inhibits the reaction [Carbon Tetrachloride results in increased expression of BAX mRNA] (PMID 39736447)
- [Methionine co-treated with Betaine co-treated with Choline co-treated with Folic Acid] inhibits the reaction [Carbon Tetrachloride results in decreased expression of BCL2 protein] (PMID 39736447)
- geraniol inhibits the reaction [[Methionine deficiency co-treated with Choline deficiency] results in decreased expression of BCL2L1 protein] (PMID 26695085)
- [Methionine deficiency co-treated with Choline deficiency] results in decreased expression of BCL2L1 protein (PMID 26695085)
- geraniol inhibits the reaction [[Methionine deficiency co-treated with Choline deficiency] results in increased activity of CASP3 protein] (PMID 26695085)
- [Methionine co-treated with Betaine co-treated with Choline co-treated with Folic Acid] inhibits the reaction [Carbon Tetrachloride results in increased expression of CASP3 mRNA] (PMID 39736447)
- [Methionine deficiency co-treated with Choline deficiency] results in increased activity of CASP3 protein (PMID 26695085)
- geraniol inhibits the reaction [[Methionine deficiency co-treated with Choline deficiency] results in increased activity of CASP9 protein] (PMID 26695085)
- [Methionine deficiency co-treated with Choline deficiency] results in increased activity of CASP9 protein (PMID 26695085)
- [Methionine co-treated with Betaine co-treated with Choline co-treated with Folic Acid] inhibits the reaction [Carbon Tetrachloride results in decreased activity of CAT protein] (PMID 39736447)
- [Choline co-treated with Betaine co-treated with Vitamin B 12 co-treated with Folic Acid co-treated with Dietary Fats co-treated with Dietary Sucrose] results in decreased expression of CCL2 mRNA (PMID 22648174)
- Choline affects the reaction [iodo-alpha-bungarotoxin binds to CHRNA7 protein] (PMID 19448648)
- geraniol inhibits the reaction [[Methionine deficiency co-treated with Choline deficiency] results in increased expression of COL1A1 mRNA] (PMID 26695085)
- [Methionine co-treated with Betaine co-treated with Choline co-treated with Folic Acid] inhibits the reaction [Carbon Tetrachloride results in increased expression of COL1A1 mRNA] (PMID 39736447)
- [Methionine co-treated with Betaine co-treated with Choline co-treated with Folic Acid] inhibits the reaction [Carbon Tetrachloride results in increased expression of COL1A1 protein] (PMID 39736447)
- [Methionine deficiency co-treated with Choline deficiency] results in increased expression of COL1A1 protein (PMID 26695085)
- [Folic Acid deficiency co-treated with Methionine deficiency co-treated with Choline deficiency] results in increased expression of CTSB protein (PMID 19566968)
- [Choline deficiency co-treated with Methionine deficiency] results in decreased expression of CYP1A1 mRNA (PMID 38663832)
- [Choline deficiency co-treated with Methionine deficiency] results in decreased expression of CYP1A1 protein (PMID 38663832)
- Choline deficiency promotes the reaction [Phenobarbital results in increased expression of CYP1A1 protein] (PMID 18798224)
- [Choline deficiency co-treated with Methionine deficiency] results in decreased activity of CYP1A2 protein (PMID 38663832)
- [Choline deficiency co-treated with Methionine deficiency] results in decreased expression of CYP1A2 mRNA (PMID 38663832)
- Choline deficiency inhibits the reaction [Acetaminophen results in increased expression of CYP1A2 protein] (PMID 18798224)
- Choline deficiency promotes the reaction [Phenobarbital results in increased expression of CYP1A2 protein] (PMID 18798224)
- [Choline deficiency co-treated with Methionine deficiency] results in decreased expression of and results in decreased activity of CYP2B1 protein (PMID 38663832)
- [Choline deficiency co-treated with Methionine deficiency] results in decreased expression of CYP2B1 mRNA (PMID 38663832)
- Choline deficiency inhibits the reaction [Acetaminophen results in increased expression of CYP2B1 protein] (PMID 18798224)
- Choline deficiency promotes the reaction [Phenobarbital results in increased expression of CYP2B1 protein] (PMID 18798224)
- Choline deficiency inhibits the reaction [Acetaminophen results in increased expression of CYP2B2 protein] (PMID 18798224)
- Choline deficiency promotes the reaction [Phenobarbital results in increased expression of CYP2B2 protein] (PMID 18798224)
- [Choline deficiency co-treated with Methionine deficiency] results in decreased expression of and results in decreased activity of CYP2C11 protein (PMID 38663832)
- [Choline deficiency co-treated with Methionine deficiency] results in decreased expression of CYP2C11 mRNA (PMID 38663832)
- [Methionine deficiency co-treated with Choline deficiency] results in decreased expression of CYP2C11 mRNA (PMID 24403518)
- [Methionine deficiency co-treated with Choline deficiency] results in decreased expression of CYP2C11 protein (PMID 24403518)
- [Choline deficiency co-treated with Methionine deficiency] results in decreased activity of CYP2D1 protein (PMID 38663832)
- [Choline deficiency co-treated with Methionine deficiency] results in decreased expression of CYP2D1 mRNA (PMID 38663832)
- [Choline deficiency co-treated with Methionine deficiency] results in decreased expression of CYP2E1 mRNA (PMID 38663832)
- Choline deficiency promotes the reaction [Acetaminophen results in increased expression of CYP2E1 protein] (PMID 18798224)
- Choline deficiency promotes the reaction [Phenobarbital results in increased expression of CYP2E1 protein] (PMID 18798224)
- geraniol inhibits the reaction [[Methionine deficiency co-treated with Choline deficiency] results in increased expression of CYP2E1 protein] (PMID 26695085)
- [Methionine deficiency co-treated with Choline deficiency] results in increased expression of CYP2E1 protein (PMID 26695085)
- [Choline deficiency co-treated with Methionine deficiency] results in decreased expression of CYP2J3 mRNA (PMID 38663832)
- [Choline deficiency co-treated with Methionine deficiency] results in decreased expression of CYP2J3 protein (PMID 38663832)
- [Choline deficiency co-treated with Methionine deficiency] results in decreased activity of CYP3A2 protein (PMID 38663832)
- [Choline deficiency co-treated with Methionine deficiency] results in decreased expression of CYP3A2 mRNA (PMID 38663832)
- [Choline deficiency co-treated with Methionine deficiency] results in decreased expression of CYP3A23-3A1 mRNA (PMID 38663832)
- [Methionine deficiency co-treated with Choline deficiency] results in decreased expression of CYP3A23-3A1 protein (PMID 24403518)
- [Folic Acid deficiency co-treated with Methionine deficiency co-treated with Choline deficiency] results in increased expression of DDIT3 mRNA (PMID 19566968)
- [Folic Acid deficiency co-treated with Methionine deficiency co-treated with Choline deficiency] results in increased expression of DNAJB11 protein (PMID 19566968)
- [Methionine deficiency co-treated with Choline deficiency] inhibits the reaction [Folic Acid deficiency results in increased expression of DNAJB11 protein] (PMID 19566968)
- [Methionine co-treated with Betaine co-treated with Choline co-treated with Folic Acid] inhibits the reaction [Carbon Tetrachloride results in increased expression of DNMT1 protein] (PMID 39736447)
- [Methionine co-treated with Betaine co-treated with Choline co-treated with Folic Acid] inhibits the reaction [Carbon Tetrachloride results in increased expression of EGFR mRNA] (PMID 39736447)
- [Folic Acid deficiency co-treated with Methionine deficiency co-treated with Choline deficiency] results in increased expression of EIF4A1 protein (PMID 19566968)
- [Folic Acid deficiency co-treated with Methionine deficiency co-treated with Choline deficiency] results in increased expression of ENO1 protein (PMID 19566968)
- [Folic Acid deficiency co-treated with Methionine deficiency co-treated with Choline deficiency] results in increased expression of FABP5 protein (PMID 19566968)
- [Choline co-treated with Betaine co-treated with Vitamin B 12 co-treated with Folic Acid] affects the reaction [[Dietary Fats co-treated with Dietary Sucrose] affects the methylation of FASN promoter] (PMID 22648174)
- geraniol promotes the reaction [[Methionine deficiency co-treated with Choline deficiency] results in decreased expression of FASN mRNA] (PMID 26695085)
- [Methionine deficiency co-treated with Choline deficiency] results in decreased expression of FASN mRNA (PMID 26695085)
- [Methionine co-treated with Betaine co-treated with Choline co-treated with Folic Acid] inhibits the reaction [Carbon Tetrachloride results in increased expression of FN1 mRNA] (PMID 39736447)
- [Methionine deficiency co-treated with Choline deficiency] results in increased expression of FOLR2 protein (PMID 30794826)
- [Folic Acid deficiency co-treated with Methionine deficiency co-treated with Choline deficiency] results in increased expression of FTL1 protein (PMID 19566968)
- [Methionine deficiency co-treated with Choline deficiency] inhibits the reaction [Folic Acid deficiency results in increased expression of GDI2 protein] (PMID 19566968)
- [Choline deficiency co-treated with Methionine deficiency] results in increased secretion of GOT1 protein (PMID 38663832)
- [Choline deficiency co-treated with Methionine deficiency] results in increased secretion of GPT protein (PMID 38663832)
- [Methionine co-treated with Betaine co-treated with Choline co-treated with Folic Acid] inhibits the reaction [Carbon Tetrachloride results in increased expression of GPT protein] (PMID 39736447)
- [Methionine deficiency co-treated with Choline deficiency] results in increased activity of GPT protein (PMID 24384915)
- [Folic Acid deficiency co-treated with Methionine deficiency co-treated with Choline deficiency] results in increased expression of GRB2 protein (PMID 19566968)
- Choline analog inhibits the reaction [lead acetate results in decreased expression of GRIN1 mRNA] (PMID 20381573)
- Choline analog inhibits the reaction [lead acetate results in decreased expression of GRIN1 protein] (PMID 20381573)
- Choline analog affects the reaction [lead acetate results in decreased expression of GRIN2A mRNA] (PMID 20381573)
- Choline analog affects the reaction [lead acetate results in decreased expression of GRIN2B mRNA] (PMID 20381573)
- [Choline deficiency co-treated with Methionine deficiency] results in decreased expression of HNF4A mRNA (PMID 38663832)
- [Folic Acid deficiency co-treated with Methionine deficiency co-treated with Choline deficiency] results in increased expression of HPD protein (PMID 19566968)
- [Folic Acid deficiency co-treated with Methionine deficiency co-treated with Choline deficiency] results in increased expression of HSPA1L protein (PMID 19566968)
- geraniol inhibits the reaction [[Methionine deficiency co-treated with Choline deficiency] results in increased expression of IL6 protein] (PMID 26695085)
- [Methionine co-treated with Betaine co-treated with Choline co-treated with Folic Acid] inhibits the reaction [Carbon Tetrachloride results in increased expression of IL6 mRNA] (PMID 39736447)
- [Methionine deficiency co-treated with Choline deficiency] results in increased expression of IL6 protein (PMID 26695085)
- [Folic Acid deficiency co-treated with Methionine deficiency co-treated with Choline deficiency] results in increased expression of MDH1 protein (PMID 19566968)
- [Methionine deficiency co-treated with Choline deficiency] results in decreased expression of MIR10B mRNA alternative form (PMID 22363424)
- [Methionine deficiency co-treated with Choline deficiency] results in decreased expression of MIR134 mRNA (PMID 22363424)
- [Methionine deficiency co-treated with Choline deficiency] results in increased expression of MIR139 mRNA alternative form (PMID 22363424)
- [Methionine deficiency co-treated with Choline deficiency] results in decreased expression of MIR148B mRNA alternative form (PMID 22363424)
- [Methionine deficiency co-treated with Choline deficiency] results in decreased expression of MIR150 mRNA (PMID 22363424)
- [Methionine deficiency co-treated with Choline deficiency] results in increased expression of MIR154 mRNA (PMID 22363424)
- [Methionine deficiency co-treated with Choline deficiency] results in decreased expression of MIR17 mRNA alternative form (PMID 22363424)
- [Methionine deficiency co-treated with Choline deficiency] results in decreased expression of MIR197 mRNA (PMID 22363424)
- [Methionine deficiency co-treated with Choline deficiency] results in decreased expression of MIR384 mRNA alternative form (PMID 22363424)
- [Methionine deficiency co-treated with Choline deficiency] results in decreased expression of MIR410 mRNA (PMID 22363424)
- [Methionine deficiency co-treated with Choline deficiency] results in decreased expression of MIR449C mRNA (PMID 22363424)
- [Methionine deficiency co-treated with Choline deficiency] results in increased expression of MIR503 mRNA alternative form (PMID 22363424)
- [Methionine deficiency co-treated with Choline deficiency] results in decreased expression of MIR542 mRNA alternative form (PMID 22363424)
- [Methionine deficiency co-treated with Choline deficiency] results in decreased expression of MIR706 mRNA (PMID 22363424)
- [Methionine co-treated with Betaine co-treated with Choline co-treated with Folic Acid] inhibits the reaction [Carbon Tetrachloride results in increased expression of MMP9 mRNA] (PMID 39736447)
- [Folic Acid deficiency co-treated with Methionine deficiency co-treated with Choline deficiency] results in increased expression of MSN protein (PMID 19566968)
- [Methionine co-treated with Betaine co-treated with Choline co-treated with Folic Acid] inhibits the reaction [Carbon Tetrachloride results in increased expression of NLRP3 mRNA] (PMID 39736447)
- geraniol inhibits the reaction [[Methionine deficiency co-treated with Choline deficiency] results in increased expression of NOS2 protein] (PMID 26695085)
- [Methionine deficiency co-treated with Choline deficiency] results in increased expression of NOS2 protein (PMID 26695085)
- [Choline deficiency co-treated with Methionine deficiency] results in decreased expression of NR1H2 mRNA (PMID 38663832)
- [Choline deficiency co-treated with Methionine deficiency] results in decreased expression of NR1H3 mRNA (PMID 38663832)
- [Choline deficiency co-treated with Methionine deficiency] results in decreased expression of NR1H4 mRNA (PMID 38663832)
- [Choline deficiency co-treated with Methionine deficiency] results in decreased expression of NR1I2 mRNA (PMID 38663832)
- [Folic Acid deficiency co-treated with Methionine deficiency co-treated with Choline deficiency] results in increased expression of PCBD1 protein (PMID 19566968)
- [Folic Acid deficiency co-treated with Methionine deficiency co-treated with Choline deficiency] results in increased expression of PCMT1 protein (PMID 19566968)
- [Folic Acid deficiency co-treated with Methionine deficiency co-treated with Choline deficiency] results in increased expression of PDIA3 protein (PMID 19566968)
- [Methionine deficiency co-treated with Choline deficiency] inhibits the reaction [Folic Acid deficiency results in increased expression of PEBP1 protein] (PMID 19566968)
- geraniol inhibits the reaction [[Methionine deficiency co-treated with Choline deficiency] results in decreased expression of PHB1 protein] (PMID 26695085)
- [Methionine deficiency co-treated with Choline deficiency] results in decreased expression of PHB1 protein (PMID 26695085)
- [Folic Acid deficiency co-treated with Methionine deficiency co-treated with Choline deficiency] results in increased expression of PHPT1 protein (PMID 19566968)
- geraniol inhibits the reaction [[Methionine deficiency co-treated with Choline deficiency] results in decreased expression of PPARA mRNA] (PMID 26695085)
- [Methionine deficiency co-treated with Choline deficiency] results in decreased expression of PPARA mRNA (PMID 26695085)
- [Methionine deficiency co-treated with Choline deficiency] inhibits the reaction [Folic Acid deficiency results in increased expression of PSMA4 protein] (PMID 19566968)
- [Folic Acid deficiency co-treated with Methionine deficiency co-treated with Choline deficiency] results in increased expression of PSMC5 protein (PMID 19566968)
- [Choline deficiency co-treated with Amino Acids, Peptides, and Proteins] results in increased expression of PTGS2 protein (PMID 11872629)
- [Methionine co-treated with Betaine co-treated with Choline co-treated with Folic Acid] inhibits the reaction [Carbon Tetrachloride results in increased expression of RELA protein] (PMID 39736447)
- [Methionine deficiency co-treated with Choline deficiency] inhibits the reaction [Folic Acid deficiency results in increased expression of RNASE4 protein] (PMID 19566968)
